Pathway figure: Genetic, phenotypic and functional overlap across autoimmune disorders
Paper: Proximal Pathway Enrichment Analysis for Targeting Comorbid Diseases via Network Endopharmacology. Joaquim Aguirre-Plans, et al. Pharmaceuticals (Basel). 2018 Sep;11(3):61. PMC6160959, F1

Caption: Genetic, phenotypic and functional overlap across autoimmune disorders. Disease relationships (links) based on (a) shared genes (gray solid lines), shared symptoms (orange dashed lines) and comorbidity (blue sinusoidal lines); (b) shared pathways (gray solid lines) using common disease and pathway genes, (c) shared pathways (gray solid lines) using the proximity of the pathway genes to the diseases genes in the interactome.
